Protein: SAK1
Species: Saccharomyces cerevisiae S288C
Database: Gene Ontology annotations (SGD)
Regulator gene: S000000931, serine/threonine protein kinase SAK1

Targets (1):
- SNF1 (S000002885), AMP-activated serine/threonine-protein kinase catalytic subunit SNF1: target of protein serine/threonine kinase activity, direct assay, PMID 12748292; target of protein serine/threonine kinase activity, direct assay, PMID 12847291; target of protein serine/threonine kinase activity, direct assay, PMID 16201971; target of protein serine/threonine kinase activity, direct assay, PMID 27524664
